pyruvate fermentation to acetate and lactate I (MetaCyc pathway)

4 reactions in ModelSEED biochemistry, ordered through shared intermediates.

1. ATP + Acetate <=> ADP + Acetylphosphate
  ATP:acetate phosphotransferase, rxn00225; EC 2.7.2.1, 2.7.2.15; dG'0 3.2 +/- 0.4 kcal/mol (openTECR)
2. Phosphate + Acetyl-CoA <=> CoA + Acetylphosphate
  acetyl-CoA:phosphate acetyltransferase, rxn00173; EC 2.3.1.8; dG'0 2.9 +/- 0.2 kcal/mol (openTECR)
3. NAD + L-Lactate <=> NADH + Pyruvate + H+
  (S)-Lactate:NAD+ oxidoreductase, rxn00499; EC 1.1.1.27; dG'0 4.8 +/- 1.3 kcal/mol (openTECR)
4. NAD + CoA + Pyruvate <=> NADH + CO2 + Acetyl-CoA
  pyruvate:NAD+ 2-oxidoreductase (CoA-acetylating), rxn00154; EC 1.2.1.-, 1.2.1.M10, 1.2.4.1, 1.8.1.4, 2.3.1.12

Classes: pyruvate fermentation to lactate; Pyruvate Fermentation to Acetate; Fermentation to Lactate; Fermentation to Acetate; Fermentation of Pyruvate; Fermentation to Short-Chain Fatty Acids; Fermentation to Alcohols; ; Carboxylate Degradation; Generation of Precursor Metabolite and Energy; Degradation/Utilization/Assimilation

Contains: acetate and ATP formation from acetyl-CoA I; pyruvate fermentation to acetate II; pyruvate fermentation to lactate